Text mining of the figure suggests these Homo sapiens genes: S100A8, CTNNB1, MYC, S1PR1
Text mining of the figure suggests these Mus musculus genes: S100a8, Ctnnb1, Myc, Stat3

Caption: MDSC-mediated events in intestinal epithelial dysplasia. S100A8/9 upregulates IL-6 production via the RAGE/NF-κB pathway. IL-6-dependent activation of STAT3 promotes IEC proliferation and S1P production. S1P inhibits p53 expression via S1PR1. TNF-α drives IEC apoptosis, which in turn accelerates the proliferation of IECs. TNF-α, S100A8/9, TGF-β and IL-10 activate Wnt/β-catenin in IECs, which promotes mucosal regeneration. Persistent exposure to ROS and COX-2-derived PGE2 leads to DNA damage and CIN in IECs. CIN, chromosomal instability; COX-2, cyclo-oxygenase-2; IEC, intestinal epithelial cell; IL, interleukin; MDSC, myeloid-derived suppressor cells; NF-κB, nuclear factor-kappa B; PGE2, prostaglandin E2; RAGE, receptor of advanced glycation end products; RNS, reactive nitrogen species; ROS, reactive oxygen species; S1P, sphingosine 1-phosphate; S1PR1, sphingosine 1-phosphate receptor 1; STAT3, signal transducer and activator of transcription 3; TGF-β, transforming growth factor-β; TNF-α, tumor necrosis factor-α; TNFR, tumor necrosis factor receptor.
Paper: Role of myeloid-derived suppressor cells in the promotion and immunotherapy of colitis-associated cancer. Yungang Wang, et al. J Immunother Cancer. 2020;8(2):e000609. PMC7555106, F3
Pathway figure: MDSC-mediated events in intestinal epithelial dysplasia
